Organism: Homo sapiens

Receptors in cell-cell communication lists:
PLXNA2 (Plexin-A2): listed by CellChatDB (via LIANA), CellChatDB v2, Cellinker (via LIANA), ConnectomeDB2025, LIANA consensus, NicheNet v2, connectomeDB2020; SEMA6 signalling; cell-cell contact; plasma membrane ligand; inferred from the human pair; PMID 27533782, 25209245
PLXNA4 (Plexin-A4): listed by CellChatDB (via LIANA), CellChatDB v2, Cellinker (via LIANA), ConnectomeDB2025, ICELLNET v2, LIANA consensus, NicheNet v2; SEMA6 signalling; cell-cell contact; Semaphorin; inferred from the human pair; PMID 27533782, 21832283, 15814794, 26633812

Ligand: SEMA6B
Protein name: Semaphorin-6B